Automatic matches of the figure's words to Homo sapiens gene names (unchecked): CTNNB1, ACE2, DSPP, RUNX2

Caption: Osteogenic differentiation-related signal pathway diagram. The activation of the Wnt signaling pathway leads to the accumulation of β-catenin. TNF-α can enhance the expression of the Wnt signaling pathway agonist SIRT1, thereby activating this pathway and promoting osteogenic differentiation of DPSCs. ERK1/2 pathway regulates phosphatidylserine (PS) and upregulates the expression of related osteogenic genes. P38 MAPK is involved in the regulation of ACE-II-induced proliferation, and actin inhibitor-mediated osteogenesis inhibits adipogenic differentiation. c-Jun N-terminal kinase signaling pathway regulates methionine adenosyltransferase and promotes the expression of osteogenic genes.
Paper: Dental Pulp Stem Cells for Bone Tissue Engineering: A Literature Review. Xiaolei Bai, et al. Stem Cells Int. 2023;2023(NA). PMC10586346, F3
Pathway figure: Osteogenic differentiation-related signal pathway diagram
